Proposed model of ATM activation downstream of TGFB signaling in the context of renal biology
Tumor suppressor ataxia telangiectasia mutated functions downstream of TGF-β1 in orchestrating profibrotic responses. Jessica M. Overstreet, et al. FASEB J. 2015 Apr;29(4):1258-1268. PMC4396616, F9

Proposed model of ATM activation downstream of TGF-β signaling in the context of renal biology. TGF-β ligand binding initiates ALK5-dependent signal transduction resulting in the activation of the SMAD2/SMAD3/SMAD4. In a collateral pathway, TGF-β utilizes the p47phox and p22phox-dependent NOXs to generate ROS necessary for ATM activation as well as its downstream substrate p53. p53 and SMAD, in turn, form a complex that binds to TGF-β target gene promoters (e.g., PAI-1) stimulating optimal gene expression. Other ROS-dependent non-SMAD elements, including c-src/EGFR/MAPK, function to recruit additional transcriptional elements as part of a highly interactive canonical and noncanonical TGF-β transcriptional complex.
